GRPR: pathway-derived functional interactions
Reactome functional interaction network. Organism: Homo sapiens.

GRPR is acted on by [catalysis, shared input] CYSLTR1, CYSLTR2.
GRPR is acted on by [expression control] ETS1.
GRPR is functionally linked, without direction, to [same complex, shared input] GNA11, GNA14, GNA15, GNAQ, GNB1, GNG2, GRP, NMB.